Thiamine diphosphate biosynthesis in Cereibacter sphaeroides (strain KD131 / KCTC 12085) (Rhodobacter sphaeroides)

Class: Cofactor biosynthesis

Sub-pathway: 4-methyl-5-(2-phosphoethyl)-thiazole from 5-(2-hydroxyethyl)-4-methylthiazole
Step 1 of 1: Hydroxyethylthiazole kinase, gene thiM (RSKD131_2006), UniProt B9KL69, EC 2.7.1.50
  5-(2-hydroxyethyl)-4-methylthiazole + ATP = 4-methyl-5-(2-phosphooxyethyl)-thiazole + ADP + H(+) [RHEA:24212]
  Cofactors: Mg(2+)
  Evidence for the pathway: by sequence model
